MNXR179039: TRANS-RXNAVI-27988.ce.brachyexp.CDP_CDP

Reaction: PMF (MNXM01) [side 1] + CDP (MNXM1102191) [side 1] = PMF (MNXM01) [side 2] + CDP (MNXM1102191) [side 2]
Mass and charge balanced. Transport between compartments.
Compounds:
- PMF (MNXM01; mnx:PMF), H, charge 1, SMILES [H+]
- CDP (MNXM1102191; chebi:58069), C9H12N3O11P2, charge -3, SMILES NC1=NC(=O)N([C@@H]2O[C@H](COP(=O)([O-])OP(=O)([O-])[O-])[C@@H](O)[C@H]2O)C=C1

The same reaction in each source database:
- ModelSEED rxn29854 (TRANS-RXNAVI-27988.ce.brachyexp.CDP_CDP): H+ [outside] + CDP [outside] = H+ [inside] + CDP [inside]
